PPP2CA (protein phosphatase 2 catalytic subunit alpha)
Homo sapiens, PhosphoSitePlus regulatory sites

Protein type: EC 3.1.3.16; Motility/polarity/chemotaxis; PHOSPHATASE; Protein phosphatase, Ser/Thr (non-receptor)
UniProt: P67775

Modified sites with a known effect (7):
- S24 phosphorylation: LNECKQLsESQVKSL | function: molecular association, regulation; phosphorylation | process: apoptosis, induced | protein binding: PIK3C2A (disrupted); Akt1 (induced) | note: induces dephosphorylation of AKT | PMID 38419089
- Y127 phosphorylation: SRQITQVyGFYDECL | domain Metallophos | function: phosphorylation | note: induces ERK  and Tau phosphorylation | PMID 35820485
- K136 acetylation: FYDECLRkYGNANVW | domain Metallophos | function: enzymatic activity, induced | PMID 34740611
- Y284 phosphorylation: ELDDTLKySFLQFDP | function: protein conformation; phosphorylation | PMID 35820485
- T304 phosphorylation: EPHVTRRtPDYFL__ | function: molecular association, regulation; methylation; enzymatic activity, inhibited; enzymatic activity, induced | process: cell cycle regulation; cytoskeletal reorganization; cell growth, altered | protein binding: PPP2R2B (disrupted); PPP2R5A (disrupted); PPP2R2C (disrupted); PPP2R3B (induced); PPP2R5D (induced); PPP2R5C (disrupted); PPP2R2A (effect not reported); PPP2R3A (induced) | PMID 10978272; 17394530; 17635907; 32900880; 37437018
- Y307 phosphorylation: VTRRTPDyFL_____ | function: molecular association, regulation; methylation; intracellular localization; enzymatic activity, inhibited; activity, inhibited; phosphorylation; enzymatic activity, induced | process: cell cycle regulation; carcinogenesis, induced; apoptosis, altered; transcription, induced; signaling pathway regulation; cell growth, induced; autophagy, inhibited; cytoskeletal reorganization; translation, induced; cell growth, altered; translation, inhibited | protein binding: LCMT1 (induced); JAK2 (disrupted); PPP2R3A (disrupted); PPP2R5D (effect not reported); PPP2R2A (disrupted); PPP2R5A (effect not reported); ASH2L (induced) | note: may contribute to SNCA accumulation; inhibits S6K dephosphorylation thus inhibiting the mTOR/S6K pathway | PMID 10978272; 12921784; 17303700; 17394530; 19366811; 20450893; 20558158; 20636478; 21292165; 21554241; 21791414; 22231169; 23251465; 23428800; 23720779; 23926298; 24395787; 24632852; 24676687; 24997451; 25931585; 26378614; 33162896; 35015571; 37043557; 37437018
- L309 methylation: RRTPDYFl_______ | function: molecular association, regulation; enzymatic activity, induced; phosphorylation | process: carcinogenesis, inhibited; cell growth, inhibited; apoptosis, induced; signaling pathway regulation | note: inhibits ERK and AKT phosphorylation and signaling | PMID 24253382; 32315619; 8206937
